A KEGG ortholog group

Diseases
* Globozoospermia (H01208)
* Spermatogenic failure (H01282)

Functional classification
* KEGG Orthology (KO) > Brite Hierarchies > Protein families: metabolism > Glycosyltransferases
* Enzymes > 2. Transferases > 2.4  Glycosyltransferases > 2.4.1  Hexosyltransferases > 2.4.1.-
* Glycosyltransferases > Others > Other glycosyltransferases

The ortholog described above: tryptophan C-mannosyltransferase
KEGG ortholog K24553
Symbol: DPY19L, DPY-19
EC: 2.4.1.401

Genes in model organisms
* Homo sapiens (human): DPY19L3, DPY19L1, DPY19L2, DPY19L4
* Mus musculus (house mouse): Dpy19l3, Dpy19l1, Dpy19l2, Dpy19l4
* Drosophila melanogaster (fruit fly): CG6659
* Caenorhabditis elegans (nematode): dpy-19
* Rattus norvegicus (rat): Dpy19l4, Dpy19l2, Dpy19l3, Dpy19l1
* Danio rerio (zebrafish): dpy19l1l, dpy19l3

Cross-references
* GO: 0000030

References
* Carson AR et al. Duplication and relocation of the functional DPY19L2 gene within low copy repeats. BMC Genomics 7:45 (2006) doi:10.1186/1471-2164-7-45
* Niwa Y et al. Identification of DPY19L3 as the C-mannosyltransferase of R-spondin1 in human cells. Mol Biol Cell 27:744-56 (2016) doi:10.1091/mbc.E15-06-0373
